Possible Homo sapiens genes, matched automatically to the figure's text: AHR, LAG3, CD4, FOXP3
Possible Mus musculus genes, matched automatically to the figure's text: Tme, Ahr, Lag3, Cd4, Foxp3

Caption: The role of tryptophan metabolism in melanoma immunology. On one hand, abnormally activated IDO1/TDO pathway of tryptophan in melanoma cells contributes to a diversified peptidome landscape and aberrant transframe peptides which could facilitate immune recognition. On the other, tryptophan in TME can affect the function and differentiation of T cells. .
Paper: Metabolic rewiring directs melanoma immunology. Ningyue Sun, et al. Front Immunol. 2022;13:909580. PMC9393691, F4
Pathway figure: Metabolic rewiring directs melanoma immunology
